Pathway figure: Pak Signaling in the Development and Progression of Cancer
Paper: Pak Signaling in the Development and Progression of Cancer. Maria Radu, et al. Nat Rev Cancer. ;14(1):13-25. PMC4115244, Figure 3
Text mining of the figure suggests these Homo sapiens genes: CDC42, BAD, RHOA, MYC

Caption: Paks control critical cellular events required for angiogenesis, including endothelial cell proliferation, survival, attachment and migration. In endothelial cells, the phosphorylation of BAD and RAF1 by Pak protects against apoptotic stimuli by promoting RAF1 translocation to mitochondria and the displacement of BAD/BCL2 complexes. As seen in other cellular contexts, in endothelial cells, the Erk pathway regulates cellular proliferation and migration when initiated by activation of Rac/Pak pathway. The control of vascular permeability by Pak is mediated by modulation of cellular contractility and cell:cell adhesion molecules. In one model, direct phosphorylation of myosin light chain (MLC) by Pak leads to increased contractility and increased endothelial permeability, as has been seen in certain experimental settings. Pak has also been proposed to disrupt endothelial cell:cell junctions by direct phosphorylation and subsequent internalization and degradation of VE cadherin. In another model, activated Pak phosphorylates and inhibits GEF-H1 (also known as ARHGEF2), leading to diminished RHOA/RHO-associated coiled-coil containing protein kinase (ROCK)/MLC activity, decreased contractility and decreased endothelial permeability, This model is consistent with data showing that Pak protects against an increase in permeability in a hypoxia induced pulmonary hypertension model and in a Pak2a knockout zebrafish model (dotted lines).
